neu4, sialidase 4 (Danio rerio)
===============================

Lipid-related gene in the LIPID MAPS Proteome Database (LMP011980). Gene ID 553569. UniProt Q503Z4.

Synonyms: zgc:109998
GO function: exo-alpha-sialidase activity (IDA)
GO process: ganglioside metabolic process (IDA)
GO component: endoplasmic reticulum (IDA)
Domains: Sialidase family; Sialidase-4; Sialidases